One subsystem of iECO26_1355, a genome-scale metabolic model of Escherichia coli O26:H11 str. 11368: 15 reactions and 14 genes.

- H+ [periplasm] + Hexadecanoate (n-C16:0) [periplasm] => H+ [cytosol] + Hexadecanoate (n-C16:0) [cytosol]. Hexadecanoate transport via proton symport, encoded by fadL [ECO26_3331].
- 1-deoxy-D-xylulose [extracellular space] <=> 1-deoxy-D-xylulose [periplasm]. 1-deoxy-d-xyluose transport, encoded by phoE [ECO26_0297] or ompN [ECO26_1980] or ompC [ECO26_3142].
- Chitobiose [periplasm] + Phosphoenolpyruvate [cytosol] => Chitobiose-6-phosphate [cytosol] + Pyruvate [cytosol]. Chitobiose transport via PTS, encoded by chbA [ECO26_2511] and chbB [ECO26_2513] and chbC [ECO26_2512] and ptsH [ECO26_3468] and ptsI [ECO26_3469]. Closed in the default model.
- N Ribosylnicotinamide [periplasm] => N Ribosylnicotinamide [cytosol]. Nicotinamide riboside transport, encoded by pnuC [ECO26_0805].
- H+ [periplasm] + Octadecanoate (n-C18:0) [periplasm] => H+ [cytosol] + Octadecanoate (n-C18:0) [cytosol]. Octadecanoate transport via proton symport, encoded by vacJ [ECO26_3333].
- L-gulonate [extracellular space] <=> L-gulonate [periplasm]. L-gulonate transport, encoded by phoE [ECO26_0297] or ompN [ECO26_1980] or ompC [ECO26_3142].
- H+ [periplasm] + Tetradecanoate (n-C14:0) [periplasm] => H+ [cytosol] + Tetradecanoate (n-C14:0) [cytosol]. Tetradecanoate transport via proton symport, encoded by yfdC [ECO26_3334].
- Dodecanoate (n-C12:0) [periplasm] + H+ [periplasm] => Dodecanoate (n-C12:0) [cytosol] + H+ [cytosol]. Dodecanoate transport via proton symport, encoded by yfdC [ECO26_3334].
- H+ [periplasm] + Octadecenoate (n-C18:1) [periplasm] => H+ [cytosol] + Octadecenoate (n-C18:1) [cytosol]. Octadecenoate transport via proton symport, encoded by vacJ [ECO26_3333].
- H+ [periplasm] + Myo-Inositol [periplasm] => H+ [cytosol] + Myo-Inositol [cytosol]. Myo-inositol transport, no gene assigned.
- H+ [extracellular space] + Myo-Inositol [extracellular space] <=> H+ [cytosol] + Myo-Inositol [cytosol]. Inositol transport in via proton symport, no gene assigned.
- Glycine betaine [periplasm] + H+ [periplasm] <=> Glycine betaine [cytosol] + H+ [cytosol]. Glycine betaine transport via proton symport (periplasm), encoded by proP [ECO26_5223].
- Tricarballylate [extracellular space] => Tricarballylate [periplasm]. Tricarballylate transport into periplasm, no gene assigned.
- L-Leucine [periplasm] + Sodium [periplasm] <=> L-Leucine [cytosol] + Sodium [cytosol]. L-leucine transport in via sodium symport, encoded by brnQ [ECO26_0433].
- 4-Hydroxy-L-threonine [extracellular space] <=> 4-Hydroxy-L-threonine [periplasm]. 4-hydroxy-L-threonine transport, encoded by phoE [ECO26_0297] or ompN [ECO26_1980] or ompC [ECO26_3142].

Genes: fadL, phoE, ompN, ompC, chbA, chbB, chbC, ptsH, ptsI, pnuC, vacJ, yfdC, proP, brnQ

Subsystem: Transport